Left side:
- sn-glycerol 3-phosphate [sn-glycerol 3-phosphate(2−)]: CHEBI:57597; formula C3H7O6P, charge -2; SMILES O=P([O-])([O-])OC[C@H](O)CO
- A [hydrogen acceptor]: CHEBI:13193; formula R, charge 0; SMILES *
Right side:
- dihydroxyacetone phosphate [glycerone phosphate(2−)]: CHEBI:57642; formula C3H5O6P, charge -2; SMILES O=C(CO)COP(=O)([O-])[O-]
- AH2 [hydrogen donor]: CHEBI:17499; formula H2R, charge 0; SMILES [H]*[H]
Reaction SMILES (left to right): O=P([O-])([O-])OC[C@H](O)CO.*>>O=C(CO)COP(=O)([O-])[O-].[H]*[H]
Status: approved, chemically balanced.

Enzymes curated in Swiss-Prot (1 proteins, 1 organisms):
- Caloramator mitchellensis: lhgO_1, Glycerol 3-phosphate dehydrogenase (A0A0R3K2G2; physiological direction left-to-right; experimental; PMID:34555022)

Literature: PMID:34555022

These participants make up RHEA:68972: sn-glycerol 3-phosphate + A = dihydroxyacetone phosphate + AH2
General form of 5 reaction(s):
- sn-glycerol 3-phosphate + NAD(+) = dihydroxyacetone phosphate + NADH + H(+) (RHEA:11092)
- sn-glycerol 3-phosphate + NADP(+) = dihydroxyacetone phosphate + NADPH + H(+) (RHEA:11096)
- sn-glycerol 3-phosphate + O2 = dihydroxyacetone phosphate + H2O2 (RHEA:18369)
- a quinone + sn-glycerol 3-phosphate = dihydroxyacetone phosphate + a quinol (RHEA:18977)
- sn-glycerol 3-phosphate + FAD + H(+) = dihydroxyacetone phosphate + FADH2 (RHEA:31283)
